Organism: Mus musculus
Source: miRTarBase
Content: experimentally tested microRNA to target interactions; genes are those of the organism named

Weak evidence from HITS-CLIP, PMID 23142080 (2):
Morf4l1 Fam168b

Weak evidence from HITS-CLIP, PMID 23597149 (2):
Mup13 Mup7

Weak evidence from HITS-CLIP, PMID 25083871 (1):
- Myl6b (myosin, light polypeptide 6B)

microRNA: mmu-miR-467d-5p
